Reaction: ATP + L-Glutamate + Tetrahydropteroyl-L-glutamate <-> ADP + Phosphate + Tetrahydropteroylpoly-gamma-diglutamate (SABIO-RK)

Corynebacterium sp.: tetrahydrofolate synthase (EC 6.3.2.17).
  Tetrahydropteroyl-L-glutamate + L-Glutamate + ATP => Phosphate + Tetrahydropteroylpoly-gamma-diglutamate + ADP; rate law Competitive inhibition; pH 10, 37 °C; concentration(ATP) 0.005 M, concentration(L-Glutamate) 0.00025 M, Ki(beta,gamma-Methylene ATP) 5.8e-07 M, concentration(Tetrahydropteroyl-L-glutamate) 0.0001 M
  Tetrahydropteroyl-L-glutamate + L-Glutamate + ATP => ADP + Tetrahydropteroylpoly-gamma-diglutamate + Phosphate; rate law Product inhibition; pH 10, 37 °C; concentration(ATP) 0.005 M, concentration(Tetrahydropteroyl-L-glutamate) 0.0001 M, Ki(Phosphate) 0.00075 M, concentration(L-Glutamate) 0.00025 M
  L-Glutamate + Tetrahydropteroyl-L-glutamate + ATP => ADP + Phosphate + Tetrahydropteroylpoly-gamma-diglutamate; rate law Sequential ordered Ter Ter; pH 10, 37 °C; concentration(Tetrahydropteroyl-L-glutamate) 0.0001 M, concentration(ATP) 0.005 M, concentration(L-Glutamate) 0.00025 M, Km(L-Glutamate) 0.00016 M, Vmax 1.144e-05 mol s^-1 g^-1
  Tetrahydropteroyl-L-glutamate + L-Glutamate + ATP => ADP + Tetrahydropteroylpoly-gamma-diglutamate + Phosphate; rate law Sequential ordered Ter Ter; concentration(L-Glutamate) 0.00025 M, Ki(Tetrahydropteroyl-L-glutamate) 1.27e-05 M, Km(Tetrahydropteroyl-L-glutamate) 2.1e-06 M, concentration(ATP) 0.005 M, concentration(Tetrahydropteroyl-L-glutamate) 0.0001 M, Vmax 1.261e-05 mol s^-1 g^-1
  ATP + Tetrahydropteroyl-L-glutamate + L-Glutamate => Phosphate + ADP + Tetrahydropteroylpoly-gamma-diglutamate; rate law Sequential ordered Ter Ter; concentration(Tetrahydropteroyl-L-glutamate) 0.0001 M, concentration(ATP) 0.005 M, Km(ATP) 1.8e-05 M, Vmax 1.253e-05 mol s^-1 g^-1, Ki(ATP) 1e-05 M, concentration(L-Glutamate) 0.00025 M